# Mouth Diseases
Organism: Homo sapiens
Source: DisGeNet, disease

Members (12):
- BRCA1, CHAF1A, CHAF1B, CYP26B1, DDIT4, DNAJA1, FANCG, GDF15, GSS, HSPA14, PTGS2, S100A12